Pathway figure: STING signaling in dendritic cells (DCs)
Paper: Targeting STING signaling for the optimal cancer immunotherapy. Yan Xu, et al. Front Immunol. 2024;15(NA). PMC11500076, F2
Text mining of the figure suggests these Homo sapiens genes: CGAS, CD28, IRF3

Caption: The STING signaling in dendritic cells (DCs). The STING pathway in DCs plays a vital role by taking up tumor-derived DNA, leading to increased type I IFN expression. This enhances DC cross-presentation, survival, lymph node homing, and the expression of Th1 chemokines, crucial for immune cell trafficking (Created with Biorender)
